Caption: a | Failure to disengage the dorsolateral striatum (DLS) reflecting compulsive alcohol consumption. Rats are trained to seek alcohol under a seeking–taking chained schedule of reinforcement (similar to that in but in which, during training, pressing the taking lever leads to presentation of ethanol from a drinking port). Alcohol reinforcement depends on dopamine (DA) in the nucleus accumbens (NAc), and the acquisition of seeking responses depends on DA in the dorsomedial striatum (DMS) (both shaded blue in the striatal schematic on the left). The maintenance of well-established alcohol seeking loses its dependence on the DMS and becomes dependent on dopaminergic transmission in the anterior DLS (aDLS) (shaded dark blue in the striatal schematic on the right). b | A vulnerable subgroup of rats persists in seeking alcohol even when the seeking lever is probabilistically punished; that is, they are compulsive. Rats that seek alcohol compulsively are unable to disengage the aDLS; in these rats, seeking remains sensitive to DA receptor blockade in the aDLS. By contrast, rats that refrain from seeking lose their sensitivity to aDLS DA receptor blockade; that is, their seeking responses are no longer decreased by this manipulation as was the case earlier in training, when drug seeking was goal-directed. The development of compulsive alcohol seeking is therefore predicted both by engagement of the aDLS and by an inability to disengage it when compulsive, suggesting the maladaptive nature of compulsive alcohol-seeking habits. c | Optogenetic DA neuron self-stimulation (oDASS) results in the emergence of a bimodal distribution of compulsive seeking behaviour. Light stimulation leads to strong activation of the mesolimbic pathway and saturating DA transients in the NAc. Here, a seeking–taking chained schedule is illustrated during which medial prefrontal cortex (mPFC) control of the NAc undergoes synaptic plasticity through DA modulation of glutamatergic afferents. d | During the test phase, pressing the seeking lever is punished, which results in some animals renouncing pressing the taking lever, whereas others persist in pressing it. Strengthened orbitofrontal cortex (OFC)-to-DMS projections are the neural correlate of compulsive oDASS. DAT, dopamine transporter. Schematic in part b inspired by REF.
Paper: The transition to compulsion in addiction. Christian Lüscher, et al. Nat Rev Neurosci. ;21(5):247-263. PMC7610550, F4
Pathway figure: Transition to compulsion in addiction
